# Gibberellin A19
KEGG compound C02034
Also called: Gibberellin 19

Properties:
  Formula: C20H26O6
  Exact mass: 362.1729
  Mol weight: 362.42

Reactions:
  Gibberellin A44 diacid + 2-Oxoglutarate + Oxygen <=> Gibberellin A19 + Succinate + CO2 + H2O (R03806, EC 1.14.11.12)
  Gibberellin A19 + 2 2-Oxoglutarate + 2 Oxygen <=> Gibberellin A20 + 3 CO2 + 2 Succinate + H2O (R03807, EC 1.14.11.12)
  Gibberellin A24 <=> Gibberellin A19 (R06331)
  Gibberellin A44 + 2-Oxoglutarate + Oxygen <=> Gibberellin A19 + Succinate + CO2 (R07184, EC 1.14.11.12)

Pathways:
  Diterpenoid biosynthesis (map00904)
  Metabolic pathways (map01100)
  Biosynthesis of secondary metabolites (map01110)

Modules:
  Gibberellin A4/A1 biosynthesis, plants, GA12/GA53 => GA4/GA1 (M00928)

Classification:
  Lipids > PR  Prenol lipids > PR01 Isoprenoids > PR0104 C20 isoprenoids (diterpenes) > PR010417 Gibberellins
  Phytochemical compounds > Terpenoids > Diterpenoids (C20) > Gibberellins

Cross-references:
  CAS: 6980-44-5
  PubChem: 5127
  LIPIDMAPS: LMPR0104170039
  KNApSAcK: C00000019
  NIKKAJI: J4.744I
